microRNA: hsa-miR-4650-5p
Species: Mus musculus
Database: miRTarBase
Content: experimentally tested microRNA to target interactions; genes are those of the organism named

Weak evidence from HITS-CLIP聽, PMID 24038734 (1):
- Wars1 (tryptophanyl-tRNA synthetase1)
